A KEGG ortholog group

Functional classification
* KEGG Orthology (KO) > Not Included in Pathway or Brite > Unclassified: genetic information processing > Viral proteins

This ortholog is Nodaviridae RNA-directed RNA polymerase.
KEGG ortholog K26684
Symbol: RdRp
